Amodiaquine Predicted Metabolism Pathway (PW176320)

Organism: Homo sapiens
Category: Metabolic

Summary:
Metabolites of sildenafil are predicted with biotransformer.

Proteins:
Cytochrome P450 3A4 (CYP3A4, P08684)

Compounds and other labels in the diagram:
Amodiaquine; Liver

References:
PMID 35536252